Relations of Homo sapiens FUBP1 in Comparative Toxicogenomics Database, through Pathway Commons
Pathway Commons computed the links between genes from records about chemicals. Many just mean that two genes share a chemical or a treatment in the cited papers.

FUBP1 has its expression controlled by FGF2 [PMID 37664457]; INS [PMID 28628672]; NAT10 [PMID 35877022]; NOG [PMID 27188386].
FUBP1 has its state changed by OGA.
FUBP1 is affected by 3-isobutyl-1-methyl-7H-xanthine [PMID 28628672]; 4,4'-sulfonyldiphenol [PMID 28628672, 34186270]; 4-hydroxynon-2-enal [PMID 12419474]; Arsenic [PMID 25304211]; Arsenic Trioxide [PMID 19364129, 25419056]; CGP 52608 [PMID 28238834]; FR900359 [PMID 37730182]; Lactic Acid [PMID 30851411]; N-methyl-4-phenylpyridinium [PMID 24675778, 24810058]; Resveratrol [PMID 23557933]; Vincristine [PMID 23649840]; acrylamide [PMID 32763439]; all-trans-retinoic acid [PMID 16054129]; amphotericin B [PMID 28534445]; aristolochic acid A [PMID 33212167]; arsenite(3-) [PMID 23974009]; benzo[a]pyrene diol epoxide I [PMID 20018196]; bisphenol A [PMID 20678512, 29275510, 30816183, 32156529, 32528016, 33221593 and 2 more]; bisphenol F [PMID 34186270]; butyric acid [PMID 34581912]; cadmium atom [PMID 35301059]; caffeine [PMID 35688186]; carbamazepine [PMID 25979313]; cisplatin [PMID 27392435]; clozapine [PMID 34122009].
FUBP1 is affected by cobalt dichloride [PMID 19320972]; coumarin [PMID 35688186]; cyclosporin A [PMID 25562108]; dexamethasone [PMID 28628672]; diallyl trisulfide [PMID 16344271]; dorsomorphin [PMID 27188386]; doxorubicin [PMID 29385562, 29803840]; enzyme inhibitor [PMID 23301498]; geraniol [PMID 27683099]; hexadecanoic acid [PMID 28073184]; indometacin [PMID 28628672]; ivermectin [PMID 32959892]; lead(0) [PMID 28903495]; leflunomide [PMID 28988120]; nickel atom [PMID 24768652]; ochratoxin A [PMID 26861962]; paracetamol [PMID 21420995, 33387578]; phenylmercury acetate [PMID 26272509, 27188386]; quinoline [PMID 18645022]; ribonucleotide; sodium arsenite [PMID 20050688]; sunitinib [PMID 31533062]; tanespimycin [PMID 31370342]; tert-butyl hydroperoxide [PMID 15336504]; trichostatin A [PMID 26272509, 27188386].
FUBP1 is affected by valproic acid [PMID 23179753, 24383497, 24935251, 25192806, 25979313, 26272509 and 3 more].
FUBP1 is in a complex with RORA.